References for The Diketal Mannitol Anion Channel (DKM-AC) Family (TC 1.D.97)

Gale, P.A., J.T. Davis, and R. Quesada. (2017). Anion transport and supramolecular medicinal chemistry. Chem Soc Rev 46: 2497-2519.
Saha, T., S. Dasari, D. Tewari, A. Prathap, K.M. Sureshan, A.K. Bera, A. Mukherjee, and P. Talukdar. (2014). Hopping-mediated anion transport through a mannitol-based rosette ion channel. J. Am. Chem. Soc. 136: 14128-14135.